AMP biosynthesis via de novo pathway in Plasmodium falciparum

Class: Purine metabolism

Sub-pathway: AMP from IMP
Step 1 of 2: Adenylosuccinate synthetase, gene Adss, UniProt Q9U8D3, EC 6.3.4.4
  IMP + L-aspartate + GTP = N(6)-(1,2-dicarboxyethyl)-AMP + GDP + phosphate + 2 H(+) [RHEA:15753]
  Cofactors: Mg(2+)
  Regulation: Inhibited by hadacidin. Activated by fructose 1,6-bisphosphate.
  Location: Cytoplasm
  Function: Plays an important role in the salvage pathway for purine nucleotide biosynthesis. Catalyzes the first committed step in the biosynthesis of AMP from IMP (By similarity).
  Evidence for the pathway: by sequence model
